Y 27632
Mus musculus, Comparative Toxicogenomics Database, MeSH C108830

Y 27632 affects the cleavage of protein:
- App (PMID 14615541)

Y 27632 results in decreased expression of protein:
- Parp1 (PMID 24676941)

Interactions in context:
- Y 27632 inhibits the reaction [Oxygen results in increased expression of ACTA2 protein] (PMID 23517783)
- Y 27632 inhibits the reaction [Soot results in increased expression of ACTA2 mRNA] (PMID 33792148)
- Y 27632 inhibits the reaction [Soot results in increased expression of ACTA2 protein] (PMID 33792148)
- Y 27632 inhibits the reaction [bisphenol A results in increased expression of ACTB protein] (PMID 39527977)
- ROCK1 protein affects the reaction [Y 27632 affects the cleavage of APP protein] (PMID 14615541)
- Y 27632 inhibits the reaction [Soot results in increased expression of CCL2 protein] (PMID 33792148)
- Y 27632 inhibits the reaction [arachidonyl-2-chloroethylamide results in increased expression of CCL4 mRNA] (PMID 29033935)
- Y 27632 inhibits the reaction [arachidonyl-2-chloroethylamide results in increased expression of CD86 mRNA] (PMID 29033935)
- [Y 27632 co-treated with bisphenol A] results in decreased phosphorylation of CFL1 protein (PMID 39527977)
- Y 27632 inhibits the reaction [Oxygen results in increased expression of COL1A1 mRNA] (PMID 21439370)
- Y 27632 inhibits the reaction [Oxygen results in increased expression of COL1A2 mRNA] (PMID 21439370)
- Y 27632 inhibits the reaction [Oxygen deficiency results in increased expression of HIF1A protein] (PMID 30831131)
- Y 27632 promotes the reaction [cobaltous chloride affects the localization of HIF1A protein] (PMID 16772336)
- Y 27632 inhibits the reaction [Soot results in increased expression of IL1B protein] (PMID 33792148)
- Y 27632 inhibits the reaction [arachidonyl-2-chloroethylamide results in increased expression of IL6 mRNA] (PMID 29033935)
- Y 27632 inhibits the reaction [Soot results in increased expression of IL6 protein] (PMID 33792148)
- Y 27632 promotes the reaction [[Lipopolysaccharides co-treated with TNF] results in increased expression of IL6 protein] (PMID 17729120)
- Y 27632 inhibits the reaction [Puromycin Aminonucleoside results in decreased expression of KIRREL1 mRNA] (PMID 18367845)
- Y 27632 inhibits the reaction [bisphenol A results in increased phosphorylation of LIMK1 protein] (PMID 39527977)
- Y 27632 inhibits the reaction [bisphenol A results in increased phosphorylation of MLC2 protein] (PMID 39527977)
- Y 27632 inhibits the reaction [Soot results in increased phosphorylation of NFKBIA protein] (PMID 33792148)
- Y 27632 inhibits the reaction [arachidonyl-2-chloroethylamide results in increased expression of NOS2 mRNA] (PMID 29033935)
- Y 27632 inhibits the reaction [arachidonyl-2-chloroethylamide results in increased expression of NOS2 protein] (PMID 29033935)
- Y 27632 promotes the reaction [[Lipopolysaccharides co-treated with TNF] results in increased expression of NOS2 mRNA] (PMID 17729120)
- Y 27632 inhibits the reaction [Puromycin Aminonucleoside results in decreased expression of NPHS1 mRNA] (PMID 18367845)
- Y 27632 inhibits the reaction [bisphenol A results in increased expression of PFN1 protein] (PMID 39527977)
- Y 27632 inhibits the reaction [Puromycin Aminonucleoside results in increased phosphorylation of PPP1R12A protein] (PMID 18367845)
- Y 27632 inhibits the reaction [arachidonyl-2-chloroethylamide affects the localization of RELA protein] (PMID 29033935)
- Y 27632 inhibits the reaction [Soot results in increased phosphorylation of RELA protein] (PMID 33792148)
- Y 27632 inhibits the reaction [bisphenol A results in increased expression of RHOA protein] (PMID 39527977)
- Y 27632 inhibits the reaction [bisphenol A results in increased expression of ROCK2 protein] (PMID 39527977)
- Y 27632 inhibits the reaction [Soot results in increased expression of TGFB1 protein] (PMID 33792148)
- [cobaltous chloride co-treated with Y 27632] results in increased expression of TH protein (PMID 16772336)
- Y 27632 inhibits the reaction [arachidonyl-2-chloroethylamide results in increased expression of TNF mRNA] (PMID 29033935)
- Y 27632 inhibits the reaction [arachidonyl-2-chloroethylamide results in increased expression of TNF protein] (PMID 29033935)
- Y 27632 promotes the reaction [[Lipopolysaccharides co-treated with TNF] results in increased abundance of Nitric Oxide] (PMID 17729120)
- Y 27632 inhibits the reaction [Oxygen deficiency results in increased expression of TRPC1 protein] (PMID 30831131)
- Y 27632 inhibits the reaction [Oxygen deficiency results in increased expression of TRPC6 protein] (PMID 30831131)
- Y 27632 inhibits the reaction [Soot results in increased expression of VIM mRNA] (PMID 33792148)
- Y 27632 inhibits the reaction [Soot results in increased expression of VIM protein] (PMID 33792148)

Effects on cell and tissue processes:
- Y 27632 promotes the reaction [Cisplatin results in increased apoptotic process], in Kidney Tubules, Proximal, Epithelial Cells, Cell Line, Transformed (PMID 23625948)
- Y 27632 promotes the reaction [TNF protein promotes the reaction [Cisplatin results in increased apoptotic process]], in Kidney Tubules, Proximal, Epithelial Cells, Cell Line, Transformed (PMID 23625948)
- Y 27632 inhibits the reaction [Oxygen deficiency results in increased blood vessel remodeling], in Lung, Pulmonary Artery (PMID 30831131)
- Y 27632 inhibits the reaction [Oxygen deficiency results in increased calcium ion import], in Pulmonary Artery (PMID 30831131)
- Y 27632 inhibits the reaction [glycine-extended gastrin 17 results in increased cell population proliferation], in Stomach, Epithelial Cells, Cell Line (PMID 15845872)
- Y 27632 inhibits the reaction [[4-(3-3,4-p-menthadien-(1,8)-yl)olivetol affects cellular calcium ion homeostasis] which results in increased abundance of Calcium], in Insulin-Secreting Cells, Cell Line, Intracellular Space (PMID 31054273)
- Y 27632 inhibits the reaction [4-(3-3,4-p-menthadien-(1,8)-yl)olivetol promotes the reaction [[Glucose affects cellular calcium ion homeostasis] which results in increased abundance of Calcium]], in Insulin-Secreting Cells, Cell Line, Intracellular Space (PMID 31054273)
- Y 27632 inhibits the reaction [[O-1602 compound affects cellular calcium ion homeostasis] which results in increased abundance of Calcium], in Insulin-Secreting Cells, Cell Line, Intracellular Space (PMID 31054273)
- Y 27632 inhibits the reaction [O-1602 compound promotes the reaction [[Glucose affects cellular calcium ion homeostasis] which results in increased abundance of Calcium]], in Insulin-Secreting Cells, Cell Line, Intracellular Space (PMID 31054273)
- Y 27632 inhibits the reaction [Oxygen results in increased collagen biosynthetic process], in Lung (PMID 23517783)
- Y 27632 inhibits the reaction [[Soot results in increased collagen fibril organization] which results in increased abundance of Hydroxyproline], in Lung (PMID 33792148)
- Y 27632 inhibits the reaction [bisphenol AF affects cytoskeleton organization], in Spermatogonia, Cell Line, Cytoskeleton (PMID 36625514)
- Y 27632 inhibits the reaction [Soot results in increased eosinophil migration], in Lung, Eosinophils (PMID 33792148)
- [Y 27632 inhibits the reaction [Soot results in increased inflammatory response]] which results in increased eosinophil migration, in Lung, Eosinophils (PMID 33792148)
- Y 27632 inhibits the reaction [Soot results in increased inflammatory response], in Lung (PMID 33792148)
- [Y 27632 inhibits the reaction [Soot results in increased inflammatory response]] which results in increased lymphocyte migration, in Lung, Lymphocytes (PMID 33792148)
- [Y 27632 inhibits the reaction [Soot results in increased inflammatory response]] which results in increased macrophage migration, in Lung, Macrophages (PMID 33792148)
- [Y 27632 inhibits the reaction [Soot results in increased inflammatory response]] which results in increased neutrophil migration, in Lung, Neutrophils (PMID 33792148)
- Y 27632 inhibits the reaction [Soot results in increased lymphocyte migration], in Lung, Lymphocytes (PMID 33792148)
- Y 27632 inhibits the reaction [Soot results in increased macrophage migration], in Lung, Macrophages (PMID 33792148)
- Y 27632 inhibits the reaction [[1-oleoyl-2-acetylglycerol co-treated with Oxygen deficiency] results in increased muscle contraction], in Pulmonary Artery (PMID 30831131)
- Y 27632 inhibits the reaction [[cyclopiazonic acid co-treated with Oxygen deficiency] results in increased muscle contraction], in Pulmonary Artery (PMID 30831131)
- Y 27632 inhibits the reaction [Soot results in increased neutrophil migration], in Lung, Neutrophils (PMID 33792148)
- Y 27632 inhibits the reaction [bisphenol AF affects nucleus organization], in Spermatogonia, Cell Line, Cell Nucleus (PMID 36625514)
- Y 27632 inhibits the reaction [bisphenol A results in increased positive regulation of actin filament polymerization], in Brain, Neural Crest, Cell Line, Tumor (PMID 39527977)
- Y 27632 results in decreased positive regulation of convergent extension involved in gastrulation, in Embryoid Bodies (PMID 27693483)
- Y 27632 inhibits the reaction [[O-1602 compound results in decreased response to deep water] which results in increased positive regulation of ERK1 and ERK2 cascade], in Prefrontal Cortex (PMID 28800762)
- Y 27632 inhibits the reaction [bisphenol A results in increased positive regulation of stress fiber assembly], in Brain, Neural Crest, Cell Line, Tumor (PMID 39527977)
- Y 27632 inhibits the reaction [muconaldehyde results in increased positive regulation of vascular permeability], in Heart, Microvessels, Endothelial Cells, Cells, Cultured (PMID 40300100)
- Y 27632 inhibits the reaction [O-1602 compound results in decreased response to deep water] (PMID 28800762)
- Y 27632 inhibits the reaction [[O-1602 compound results in decreased response to deep water] which results in decreased expression of GRIA1 protein], in Prefrontal Cortex (PMID 28800762)
- Y 27632 inhibits the reaction [[O-1602 compound results in decreased response to deep water] which results in decreased expression of GRIN2A protein], in Prefrontal Cortex (PMID 28800762)
